Protoporphyrin-IX biosynthesis in Streptomyces avermitilis (strain ATCC 31267 / DSM 46492 / JCM 5070 / NBRC 14893 / NCIMB 12804 / NRRL 8165 / MA-4680)

Class: Porphyrin-containing compound metabolism

Sub-pathway: 5-aminolevulinate from L-glutamyl-tRNA(Glu)
Step 1 of 2: Glutamyl-tRNA reductase, gene hemA (SAV_4739), UniProt Q82E77, EC 1.2.1.70
  (S)-4-amino-5-oxopentanoate + tRNA(Glu) + NADP(+) = L-glutamyl-tRNA(Glu) + NADPH + H(+) [RHEA:12344]
  Evidence for the pathway: by sequence model
Step 2 of 2: Glutamate-1-semialdehyde 2,1-aminomutase, gene hemL (SAV_4795), UniProt Q82E21, EC 5.4.3.8
  (S)-4-amino-5-oxopentanoate = 5-aminolevulinate [RHEA:14265]
  Cofactors: pyridoxal 5'-phosphate
  Location: Cytoplasm
  Evidence for the pathway: by sequence model

Sub-pathway: coproporphyrinogen-III from 5-aminolevulinate
Step 2 of 4: Porphobilinogen deaminase 1, gene hemC1 (SAV_4740), UniProt Q82E76, EC 2.5.1.61
  4 porphobilinogen + H2O = hydroxymethylbilane + 4 NH4(+) [RHEA:13185]
  Cofactors: dipyrromethane
Step 2 of 4: Porphobilinogen deaminase 2, gene hemC2 (SAV_1038), UniProt Q82P95, EC 2.5.1.61
  4 porphobilinogen + H2O = hydroxymethylbilane + 4 NH4(+) [RHEA:13185]
  Cofactors: dipyrromethane
Step 4 of 4: Uroporphyrinogen decarboxylase, gene hemE (SAV_2228), UniProt Q82KY4, EC 4.1.1.37
  uroporphyrinogen III + 4 H(+) = coproporphyrinogen III + 4 CO2 [RHEA:19865]
  Location: Cytoplasm
  Function: Catalyzes the decarboxylation of four acetate groups of uroporphyrinogen-III to yield coproporphyrinogen-III.
  Evidence for the pathway: by sequence model
